Possible Homo sapiens genes, matched automatically to the figure's text: CRTC1, PPT1, TPP1, CLN3, HIPK3, PRKAR1A, PRKAR1B, PRKAR2A, PRKAR2B, PRKACA, PRKACB, PRKACG, CDK1, CDKN1A, SLC12A9, FLI1, IGKV1OR2-108

Caption: Inactivation of TORC1 promotes Sic1 stabilization to arrest the cell cycle. TORC1 coordinates cell cycle progression and nutrient availability in G1 through Sic1 phosphorylation on T173. This phosphorylation leads to the accumulation of Sic1 as it prevents its degradation, resulting in G1 arrest. Inactivation of TORC1 after the addition of rapamycin promotes a decrease in cyclin levels. Initially, a reduction in Cln1, Cln 2 and Cln 3, and consequently Clb5, reduces Sic1 phosphorylation and degradation. Clb5-Cdk1 complexes. Stress or pheromone-activated kinases, namely Slt2, Hog1 and Fus3, induce phosphorylation on T173, leading to a cell cycle arrest. Conversely, TORC1 drives a conserved signaling pathway that controls the activity of Cdc55 protein phosphatase 2A (PP2ACdc55) to dephosphorylate pT173 within Sic1, promoting G1 progression. This signaling cascade includes kinase Rim15, which phosphorylates endosulfines (Igo1/2) to inhibit the PP2ACdc55 directly. Both Rim15 and endosulfines are activated after nutrient limitation. Rim15 function is negatively regulated by TORC1, PKA, Pho80/Pho85 and Cln1,2,3-Cdk1. Additionally, PP2ACdc55 dephosphorylates the transcriptional activator Gis1, preventing a gene expression program to drive cells into quiescence. The kinase Yak1 positively regulates Gis1 by inducing its phosphorylating and subsequently translocation to promoters. Furthermore, PKA counteracts the quiescence program by phosphorylating and inhibiting Yak1. The balance between Yak1 and PP2ACdc55 regulates Gis1 to promote a reversible cellular quiescence program.
Paper: TOR Complex 1: Orchestrating Nutrient Signaling and Cell Cycle Progression. Magdalena Foltman, et al. Int J Mol Sci. 2023 Nov;24(21). PMC10647266, F6
Pathway figure: Inactivation of TORC1 promotes Sic1 stabilization to arrest the cell cycle
